WelO5, Non-heme halogenase (MITE MITE0000558; uniprot A0A067YX61, genpept AHI58816.1)

Organism: Hapalosiphon welwitschii UTEX B 1830
Cluster: 12-epi-hapalindole C isonitrile, 12-epi-hapalindole E, 12-epi-fischerindole U isonitrile, fischerindole L (MIBiG BGC0000668)
Cofactors: a-Ketoglutaric acid, Fe
C13 chlorination in the welwitindolinone biosynthetic pathway.

Reaction 1: halogenation. Chlorination at the C13 position of indole alkaloid substrates by WelO5.
  C=CC1(C)CCC2C(c3c([nH]c4ccccc34)C2(C)C)C1C#N => C=CC1(C)C(Cl)CC2C(c3c([nH]c4ccccc34)C2(C)C)C1C#N (Chlorination of 12-epi-fischerindole U to produce 12-epi-fischerindole G.)
  C=CC1(C)CCC(C(=C)C)C(c2c[nH]c3ccccc23)C1C#N => C=CC1(C)C(Cl)CC(C(=C)C)C(c2c[nH]c3ccccc23)C1C#N (Chlorination of 12-epi-hapalindole C to produce 12-epi-hapalindole E.)
  reaction SMARTS: [#6:1]1:[#6:5]:[#6:6]:[#6:4]2:[#7:9]:[#6:7]:[#6:8](-[#6:10]3-[#6:16](-[#6:17]#[#7:21])-[#6:15](-[#6:19]=[#6:20])(-[#6:18])-[#6:14]-[#6:13]-[#6:11]-3-[#6:12]):[#6:2]:2:[#6:3]:1>>[#6:1]1:[#6:5]:[#6:6]:[#6:4]2:[#7:9]:[#6:7]:[#6:8](-[#6:10]3-[#6:16](-[#6:17]#[#7:21])-[#6:15](-[#6:19]=[#6:20])(-[#6:18])-[#6:14](-[Cl])-[#6:13]-[#6:11]-3-[#6:12]):[#6:2]:2:[#6:3]:1
  evidence: In vitro assay, Site-directed mutagenesis; doi:10.1038/nchembio.2112, doi:10.1038/nchembio.1625

References: doi:10.1038/nchembio.2112